enabled by KSH1 Scer
GO-CAM causal activity model. Organism: Saccharomyces cerevisiae S288C.

Activities:
1. activity of KSH1 [PMID 19942856]
   part of: constitutive secretory pathway [PMID 19942856]
2. activity of KSH1 [GO_REF:0000015]
Other statements:
- KSH1 (active in Golgi apparatus) [PMID 19942856]

Gene products: KSH1